GABA-A receptor, alpha6-beta3-gamma2
Organism: Mus musculus
Complex Portal accession: CPX-2981
Also called: GABA-A receptor alpha6-beta3-gamma2; GABA-A (a6-b3-g2) receptor; Gamma-aminobutyric acid (GABA-A) receptor; GABRA6-GABRB3-GABRG2 receptor
Assembly: Heteropentamer

Ligand-gated chloride channel which acts as the main driver of fast inhibitory neurotransmission in the nervous system. GABA (CHEBI:16865), the major inhibitory neurotransmitter in the vertebrate brain, mediates neuronal inhibition by binding to the GABA/benzodiazepine receptor and opening a chloride ion-selective pore. GABA-A receptors assemble in specific combinations of receptor subunits from a pool of nineteen in a cell-type specific manner, giving rise to receptors with distinct distributions and functions in both physiological and disease states. Their many allosteric sites, which bind compounds with anticonvulsant, anti-anxiety, analgesic, sedative and anaesthetic properties make GABA-A receptors attractive drug targets.

Properties: Receptor components comprise an extracellular domain (ECD) rich in beta-sheets, a transmembrane domain (TMD) consisting of four alpha helices, and two intracellular, unstructured loops; a short M1-2 and a longer M3-4 loop, connecting the alpha-helices. The ECDs harbor the sites for the natural agonist GABA and drugs, such as benzodiazepines, while the TMD hosts the binding site for allosteric modulators such as endogenous neurosteroids.

Gene Ontology: GABA-A receptor complex (GO:1902711); chloride channel activity (GO:0005254); GABA-A receptor activity (GO:0004890); benzodiazepine receptor activity (GO:0008503); gamma-aminobutyric acid signaling pathway (GO:0007214)

Components:
Gabra6 (Gamma-aminobutyric acid receptor subunit alpha-6, UniProt P16305), 2 copies
Gabrg2 (Gamma-aminobutyric acid receptor subunit gamma-2, UniProt P22723), 1 copy
Gabrb3 (Gamma-aminobutyric acid receptor subunit beta-3, UniProt P63080), 2 copies

Ligands: gamma-aminobutyric acid (CHEBI:16865)
Rhea reactions: RHEA:29823
Evidence: biological system reconstruction evidence based on homology evidence used in manual assertion (ECO:0005610)
References: PMID 18790874, PMID 34417930